Automatic matches of the figure's words to Homo sapiens gene names (unchecked): ALAD, HMBS, FECH, PPOX, UROS, UROD, CPOX

Caption: Heme synthesis occurs in the mitochondria and the cytoplasm and involves an eight-step enzymatic pathway. Porphyria, an inherited genetic disorder that results in accumulation of heme precursors, is the result of a defect in one of the enzymes responsible for heme production. The acute hepatic porphyrias are characterized by overproduction and accumulation of porphyrin precursors in the liver. Porphyrias with hepatic manifestation are indicated by callout boxes next to the enzyme that contains the disease-causing defect. EPP is included in this review because porphyrin that originates in erythropoietic cells accumulates in the liver causing significant hepatobiliary involvement in a subset of patients; however, it is clinically classified as a cutaneous porphyria
Paper: Animal Models of Porphyria with Hepatic Involvement. Oluwashanu Balogun, et al. Semin Liver Dis. 2025 Dec;45(4). PMC13109850, F1
Pathway figure: Heme biosynthesis pathway and the porphyrias with hepatic involvement
